Regulon: Rex regulon
Species: Oenococcus oeni PSU-1
Database: RegPrecise 3
Biological process: Energy metabolism
Effector: NADH
Regulator family: Rex
Regulator locus tag: OEOE_1398
Regulog: Rex - Lactobacillaceae
Regulator type: Transcription factor
Regulation mode: repressor
Size: 3 genes in 3 operons
Method: comparative genomics reconstruction; positions are relative to the first gene's start codon

Regulated operons:
- adhB1. Site: TTGTAAATTTTTGTACAA at -176 (score 4.9). Genes: adhB1 (OEOE_0527): Alcohol dehydrogenase (EC 1.1.1.1), Zn-dependent.
- adhE. Sites: TAGTGATTTTTTTTACAA at -107 (score 4.6); TTGTTAATAAGTTCACAA at -49 (score 5.6). Genes: adhE (OEOE_1248): Alcohol dehydrogenase (EC 1.1.1.1), Fe-dependent; Acetaldehyde dehydrogenase (EC 1.2.1.10).
- butA. Site: TTGTGATTTATTTTACAA at -48 (score 5.3). Genes: butA (OEOE_0693): 2,3-butanediol dehydrogenase, S-alcohol forming, (R)-acetoin-specific (EC 1.1.1.4).
